Candidate Homo sapiens genes, from OCR of the figure and alias matching: NES, PROC, PC

Caption: A: Bipartite correlation network, where each node represents either a metabolic pathway or a gene set summarized in a GO term, while edges between them represent the correlation of the respective aggZ-scores. B+C: Expanded view on exemplary pathway interactions. Note that zoomed parts correspond to subnetworks from that are explained by one single link of the PIN. Edge widths represent correlation strengths.
Paper: The Human Blood Metabolome-Transcriptome Interface. Jörg Bartel, et al. PLoS Genet. 2015 Jun;11(6):e1005274. PMC4473262, Fig 4
Pathway figure: Human Blood Metabolome-Transcriptome Interface
